Methanofuran
KEGG compound C21621

## Reactions
Formylmethanofuran + 2 Oxidized ferredoxin + H2O <=> Methanofuran + 2 Reduced ferredoxin + CO2 + 2 H+ (R11743, EC 1.2.7.12)

## Pathways
Biosynthesis of cofactors (map01240)
